# Eukaryotic ribosomal protein eL43
Organism: Homo sapiens
Source: UniProt family, family

Members (2):
RPL37A, RPL37AP8